A human gene variant entry

Variations
- mutations; OmimVar: 300079

Networks
- TNF signaling (nt06516)
- Necroptosis (nt06527)

Diseases
- X-linked lymphoproliferative syndrome (H01969)

The variant described above: XIAP mutation
KEGG variant 331v1, Homo sapiens
Type: Loss of function
Gene: XIAP  E3 ubiquitin-protein ligase XIAP

References
- van Loo G and Bertrand MJM. Death by TNF: a road to inflammation. Nat Rev Immunol 1-15 (2022) PMID:36380021
- Lawlor KE et al. XIAP Loss Triggers RIPK3- and Caspase-8-Driven IL-1beta Activation and Cell Death as a Consequence of TLR-MyD88-Induced cIAP1-TRAF2 Degradation. Cell Rep 20:668-682 (2017) PMID:28723569
